General schematic diagram demonstrating the constitutively activated nuclear factor(NF)KB/Snail/Yin Yang (YY) 1/RKIP circuitry in tumor cells and their modification by nitric oxide (NO)
Inhibition of Epithelial-to-Mesenchymal Transition (EMT) in Cancer by Nitric Oxide: Pivotal Roles of Nitrosylation of NF-κB, YY1 and Snail. Benjamin Bonavida, et al. For Immunopathol Dis Therap. 2012;3(2):125-133. PMC3982871, F1

General schematic diagram demonstrating the constitutively activated nuclear factor(NF)-κB/Snail/Yin Yang (YY) 1/RKIP circuitry in tumor cells and their modification by nitric oxide (NO). In tumor cells, the NF-κB pathway is activated constitutively. It has been reported that NF-κB regulates the transcription and expression of both Snail and YY1 and that YY1 also regulates Snail transcription. Snail represses RKIP, which has been reported to inhibit NF-κB. The overexpression of NF-κB, Snail, and YY1 and the underexpression of RKIP have been shown to regulate the epithelial-to-mesenchymal transition (EMT) phenotype and metastasis. Treatment with the NO donor DETANONOate results in the inhibition of NF-κB, Snail, and YY1 and the induction of RKIP expressions. This results in the reversal of the repression of E-cadherin by Snail and upregulation of E-cadherin. In addition to NO-induced inhibition of NF-κB and its target genes, it also inhibits the DNA-binding activities of NF-κB, Snail, and YY1 via S-nitrosylation. Together, these various modifications by NO result in the inhibition of EMT and metastasis.

Candidate Homo sapiens genes, from OCR of the figure and alias matching: YY1, SNAI1, NFKB1, CDH1
